# Plk2 (polo-like kinase 2)

Organism: Rattus norvegicus
Source: PhosphoSitePlus regulatory sites

Modified sites with a known effect (1):
- T236 phosphorylation: PLEHRRRtICGTPNY | domain Pkinase | function: enzymatic activity, induced | PMID 20802490

Protein type: EC 2.7.11.21; KINASE; Kinase, protein; Protein kinase, Other; Protein kinase, Ser/Thr (non-receptor); Tumor suppressor
UniProt: Q9R012
